Equation: (S)-2-ureidoglycine + glyoxylate = N-carbamoyl-2-oxoglycine + glycine
Left side:
- (S)-2-ureidoglycine [(S)-2-ureidoglycine zwitterion]: CHEBI:59947; formula C3H7N3O3, charge 0; SMILES NC(=O)N[C@H]([NH3+])C(=O)[O-]
- glyoxylate: CHEBI:36655; formula C2HO3, charge -1; SMILES O=CC(=O)[O-]
Right side:
- N-carbamoyl-2-oxoglycine [oxalurate]: CHEBI:57824; formula C3H3N2O4, charge -1; SMILES NC(=O)NC(=O)C(=O)[O-]
- glycine [glycine zwitterion]: CHEBI:57305; formula C2H5NO2, charge 0; SMILES [NH3+]CC(=O)[O-]
Reaction SMILES (left to right): NC(=O)N[C@H]([NH3+])C(=O)[O-].[H]C(=O)C(=O)[O-]>>NC(=O)NC(=O)C(=O)[O-].[NH3+]CC(=O)[O-]
Status: approved, chemically balanced.
Specific form of: an L-alpha-amino acid + glyoxylate = a 2-oxocarboxylate + glycine (RHEA:81619)

Enzymes curated in Swiss-Prot (1 proteins, 1 organisms):
- Bacillus subtilis (strain 168): pucG (O32148; experimental; PMID:20852637)

Literature: PMID:20852637, PMID:11344136

Enzyme classification: EC 2.6.1.112, (S)-ureidoglycine--glyoxylate transaminase
Cross-references: KEGG R10908; MetaCyc RXN-11141
Rhea entry RHEA:33867.
